Tetrahydrofolate biosynthesis in Trypanosoma cruzi

Class: Cofactor biosynthesis

Sub-pathway: 5,6,7,8-tetrahydrofolate from 7,8-dihydrofolate
Step 1 of 1: Bifunctional dihydrofolate reductase-thymidylate synthase, UniProt Q27793, EC 1.5.1.3, 2.1.1.45
  (6S)-5,6,7,8-tetrahydrofolate + NADP(+) = 7,8-dihydrofolate + NADPH + H(+) [RHEA:15009]
  dUMP + (6R)-5,10-methylene-5,6,7,8-tetrahydrofolate = 7,8-dihydrofolate + dTMP [RHEA:12104]
  Function: Bifunctional enzyme. Involved in de novo dTMP biosynthesis. Key enzyme in folate metabolism. Catalyzes an essential reaction for de novo glycine and purine synthesis, DNA precursor synthesis, and for the conversion of dUMP to dTMP.
